EC 2.4.2.47: arabinofuranan 3-O-arabinosyltransferase

Reaction catalysed:
- Adds an alpha-D-arabinofuranosyl group from trans,octacis-decaprenylphospho-beta-D-arabinofuranose at the 3-O-position of an alpha-(1->5)-arabinofuranan chain attached to a beta-(1->5)-galactofuranan chain
Comments:
- Isolated from Mycobacterium smegmatis.
- Involved in the formation of the cell wall in mycobacteria.
Class: Transferases (EC 2.-.-.-) > Glycosyltransferases (EC 2.4.-.-) > Pentosyltransferases (EC 2.4.2.-)
Pathways recorded on its proteins:
- Cell wall biogenesis; cell wall polysaccharide biosynthesis (6)

Swiss-Prot proteins (6 in 4 organisms):
- Corynebacterium glutamicum (strain ATCC 13032 / DSM 20300 / JCM 1318 / BCRC 11384 / CCUG 27702 / LMG 3730 / NBRC 12168 / NCIMB 10025 / NRRL B-2784 / 534): aftC (Q8NPB7)
- Mycobacterium tuberculosis (strain ATCC 25618 / H37Rv): aftC (P9WMZ7), aftD (P96419)
- Mycobacterium tuberculosis (strain CDC 1551 / Oshkosh): aftC (P9WMZ6)
- Mycolicibacterium smegmatis (strain ATCC 700084 / mc(2)155) (Mycobacterium smegmatis): aftC (A0QW28), aftD (A0QPD4)
